Pathway figure: Cyclic Hypoxia Induces Transcriptomic Changes in Mast Cells Leading to a Hyperresponsive Phenotype after FcERI Cross-Linking
Paper: Cyclic Hypoxia Induces Transcriptomic Changes in Mast Cells Leading to a Hyperresponsive Phenotype after FcεRI Cross-Linking. Deisy Segura-Villalobos, et al. Cells. 2022 Jul;11(14):2239. PMC9319477, F6
Automatic matches of the figure's words to Homo sapiens gene names (unchecked): FCER1G, PLA2G4A, MAP2K6

Caption: Cyclic hypoxia promotes phenotypic plasticity in MCs due to significant transcriptomic changes that lead to hyper-responsiveness to IgE/Ag-dependent stimulation. MCs exposed to cyH suffer an increase in ROS production and modify their transcriptional profile. Upregulated genes include classical markers of hypoxia such as Hif-1α and Vegf. Moreover, upregulated genes are associated with oxidative phosphorylation and the FcεRI signaling pathway. An increase in FcεRI-signaling elements leads to increased Ca2+ mobilization and overactivation of PLCγ, culminating in enhanced degranulation and expression of cytokine mRNAs, such as Tnf-α, Il-2, and Il-4. This hyperresponsive phenotype of IgE/Ag-activated MCs could promote angiogenesis, tumor growth, and metastasis. TAMC: tumor-associated mast cell; TME: tumor microenvironment. Image was created with BioRender.com (2022).
